MNXR100467: 4-Guanidinobutanoate amidinohydrolase

Reaction: urea (MNXM117) + 4-aminobutanoate (MNXM192) = 4-guanidinobutanoate (MNXM1312) + H2O (WATER)
Mass and charge balanced.
EC numbers: 3.5.3.17 (guanidinopropionase); 3.5.3.7 (guanidinobutyrase)

The same reaction in each source database:
- BiGG GUDBUTNAH (4-Guanidinobutanoate amidinohydrolase): 4-Aminobutanoate + Urea CH4N2O = H2O H2O + 4 Guanidinobutanoate C5H11N3O2
- KEGG R01990 (4-guanidinobutanoate amidinohydrolase): 4-Guanidinobutanoate + H2O <=> 4-Aminobutanoate + Urea
- MetaCyc GUANIDINOBUTYRASE-RXN: 4-guanidinobutanoate + H2O => 4-aminobutanoate + urea
- Rhea 19501: 4-guanidinobutanoate + H2O = urea + 4-aminobutanoate
- SABIO-RK 2030: H2O + 4-Guanidinobutanoate = Urea + 4-Aminobutanoate
- ModelSEED rxn01462 (4-Guanidinobutanoate amidinohydrolase; 4-guanidinobutanoate amidinohydrolase; 4-guanidinobutyrate amidinobutyrase; G-Base; GBH; R01990; gamma-guanidinobutyrate amidinohydrolase; gamma-guanidobutyrase; guanidinobutyrase; guanidinobutyrate ureahydrolase): H2O + 4-Guanidinobutanoate = Urea + GABA
- VMH 4GBTAH: Water + 4-Guanidinobutanoate => Urea + 4-Aminobutanoate
